EC 2.1.1.226: 23S rRNA (cytidine(1920)-2'-O)-methyltransferase

Reaction catalysed:
- cytidine(1920) in 23S rRNA + S-adenosyl-L-methionine = 2'-O-methylcytidine(1920) in 23S rRNA + S-adenosyl-L-homocysteine + H(+)
Comments:
- The bifunctional enzyme from Mycobacterium tuberculosis 2'-O-methylates cytidine(1920) in helix 69 of 23S rRNA and cytidine(1409) in helix 44 of 16S rRNA (cf. EC 2.1.1.227).
- These methylations result in increased susceptibility to the antibiotics capreomycin and viomycin.
Class: Transferases (EC 2.-.-.-) > Transferring one-carbon groups (EC 2.1.-.-) > Methyltransferases (EC 2.1.1.-)
Rhea reactions: cytidine(1920) in 23S rRNA + S-adenosyl-L-methionine = 2'-O-methylcytidine(1920) in 23S rRNA + S-adenosyl-L-homocysteine + H(+) (RHEA:43200)

Swiss-Prot proteins (3 in 3 organisms):
- Campylobacter jejuni subsp. jejuni serotype O:23/36 (strain 81-176): tlyA (A0A0H3PEK7)
- Mycobacterium tuberculosis (strain ATCC 25618 / H37Rv): tlyA (P9WJ63)
- Mycobacterium tuberculosis (strain CDC 1551 / Oshkosh): tlyA (P9WJ62)
